Inulobiose
KEGG glycan G10528
Also called: (Fru)2

Properties:
Mass: 342.3
Composition: (Fru)2

Reactions:
Bis-D-fructose 2',1:2,1'-dianhydride + H2O <=> Inulobiose (R06161, EC 4.2.1.179)

Comment:
Same as: C01711

Cross-references:
GlyTouCan: G89098BU
JCGGDB: JCGG-STR015381
